FKH1 (SGD:S000001393)
GO-CAM causal activity model. Organism: Saccharomyces cerevisiae S288C.

Annotated activities:
- FKH1 has DNA replication origin binding [direct assay: PMID 22265405]
- FKH1 has DNA-binding transcription activator activity, RNA polymerase II-specific [genetic interaction: PMID 11562353]
- FKH1 has DNA-binding transcription repressor activity, RNA polymerase II-specific [direct assay: PMID 10894548]
- FKH1 has RNA polymerase II cis-regulatory region sequence-specific DNA binding [direct assay: PMID 10894548]
- FKH1 has centromeric DNA binding [direct assay: PMID 10683251]
- FKH1 has chromatin binding [direct assay: PMID 24504085]
- FKH1 acts in negative regulation of transcription by RNA polymerase II (part of G1/S transition of mitotic cell cycle) [genetic interaction: PMID 17898805]
- FKH1 acts in donor selection [mutant phenotype: PMID 27257873]
- FKH1 acts in negative regulation of pseudohyphal growth [genetic interaction: PMID 10894548]
- FKH1 acts in negative regulation of transcription elongation by RNA polymerase II [genetic interaction: PMID 12702877]
- FKH1 acts in positive regulation of DNA-templated DNA replication initiation [mutant phenotype: PMID 22265405]
- FKH1 acts in positive regulation of DNA replication initiation [mutant phenotype: PMID 26728715]
- FKH1 acts in chromatin remodeling [mutant phenotype: PMID 17283050]
- FKH1 acts in positive regulation of silent mating-type cassette heterochromatin formation [genetic interaction: PMID 10747051]
- FKH1 acts in termination of RNA polymerase II transcription [genetic interaction: PMID 12702877]
- FKH1 acts in mRNA 3'-end processing [mutant phenotype: PMID 12702877]
- FKH1 acts in negative regulation of transcription by RNA polymerase II (part of G2/M transition of mitotic cell cycle) [mutant phenotype: PMID 10747051]
- FKH1 acts in positive regulation of transcription by RNA polymerase II (part of G2/M transition of mitotic cell cycle) [genetic interaction: PMID 11562353]
- FKH1 has sequence-specific DNA binding [high throughput direct assay: PMID 19158363]
Other statements:
- FKH1 (located in cytosol) [direct assay: PMID 22932476]
- FKH1 (located in nucleus) [direct assay: PMID 10747051]